Pathway figure: Regulation of HIF-dependent and -independent pathways by Siah2 on tumorigenesis and metastasis
Paper: The Ubiquitin Ligase Siah2 and the Hypoxia Response. Koh Nakayama, et al. Mol Cancer Res. ;7(4):443-451. PMC2860273, F2
Text mining of the figure suggests these Mus musculus genes: Siah2, Hif1a, ras

Caption: Regulation of HIF-dependent and -independent pathways by Siah2 on tumorigenesis and metastasis. Siah2 regulates the tumor growth stage by degradation of SPRY2 and subsequent activation of the Ras-ERK pathway, which is HIF-independent. Metastatic stage is also regulated by Siah2 through its effect on the PHD3-HIF pathway, which involves the growth or angiogenic ability of metastatic cells as well as maintaining their viability.
